Curated chemical-gene interactions, Comparative Toxicogenomics Database (part 1 of 2)
Organism: Homo sapiens

The compound results in increased expression of protein:
- GCLC, GCLM, GSR, GSTP1, SOD2 (PMID 26577515)
- OPA1, PRKN, RELA (PMID 31705926)
- BAD, BAX (PMID 28918123)
- HMOX1, NQO1 (PMID 26686574)
- RXRA, VDR (PMID 11504768)
- CDKN1B (PMID 23239002)
- SIRT1 (PMID 24557422)

The compound results in increased cleavage of protein:
- CASP3, CASP8, CASP9, PARP1 (PMID 28918123)

The compound results in decreased phosphorylation of protein:
- AKT1, MTOR (PMID 25178877)
- BAD (PMID 23239002)

The compound results in decreased expression of protein:
- BCL2, PARP1 (PMID 28918123)
- SHC1 (PMID 24557422)

The compound results in increased activity of protein:
- CASP9 (PMID 23239002)
- NFE2L2 (PMID 26577515)
- PPARG (PMID 20696231)

The compound results in increased expression of mRNA:
- SHC1, SIRT1 (PMID 24557422)
- PTEN (PMID 23239002)

The compound results in increased phosphorylation of protein:
- AKT1 (PMID 25271104)

The compound results in increased ubiquitination of protein:
- IKBKG (PMID 31705926)

The compound affects the localization of protein:
- RELA (PMID 25271104)

Interactions in context:
- the compound promotes the reaction [Arsenic Trioxide results in decreased phosphorylation of BAD protein] (PMID 23239002)
- the compound inhibits the reaction [Paraquat results in increased expression of BAX protein] (PMID 26686574)
- the compound inhibits the reaction [Pyruvaldehyde results in increased expression of BAX protein] (PMID 26577515)
- Acetylcysteine inhibits the reaction [the compound results in decreased expression of BCL2 protein] (PMID 28918123)
- PINK1 protein affects the reaction [the compound inhibits the reaction [Oxidopamine results in decreased expression of BCL2 protein]] (PMID 30707903)
- the compound inhibits the reaction [Oxidopamine results in decreased expression of BCL2 protein] (PMID 25446857, 30707903)
- the compound inhibits the reaction [Paraquat results in decreased expression of BCL2 protein] (PMID 26686574)
- the compound inhibits the reaction [Pyruvaldehyde results in decreased expression of BCL2 protein] (PMID 26577515)
- the compound inhibits the reaction [[Oxygen deficiency co-treated with Oxygen] results in decreased expression of BCL2L2 protein] (PMID 24557422)
- 2-(4-morpholinyl)-8-phenyl-4H-1-benzopyran-4-one inhibits the reaction [the compound inhibits the reaction [Paraquat results in increased activity of CASP3 protein]] (PMID 26686574)
- Acetylcysteine inhibits the reaction [the compound results in increased cleavage of CASP3 protein] (PMID 28918123)
- GSTP1 mutant form inhibits the reaction [the compound inhibits the reaction [Oxidopamine results in increased cleavage of CASP3 protein]] (PMID 25271104)
- OPA1 protein affects the reaction [the compound inhibits the reaction [Oxidopamine results in increased cleavage of CASP3 protein]] (PMID 31705926)
- PINK1 protein affects the reaction [the compound inhibits the reaction [Oxidopamine results in increased cleavage of CASP3 protein]] (PMID 30707903)
- the compound inhibits the reaction [Acrylamide results in increased expression of CASP3 mRNA] (PMID 28159594)
- the compound inhibits the reaction [Oxidopamine results in increased cleavage of CASP3 protein] (PMID 25271104, 25446857, 30707903)
- the compound inhibits the reaction [[Oxygen deficiency co-treated with Oxygen] results in increased cleavage of CASP3 protein] (PMID 24557422)
- the compound inhibits the reaction [Paraquat results in increased activity of CASP3 protein] (PMID 26686574)
- the compound inhibits the reaction [Pyruvaldehyde results in increased expression of CASP3 protein] (PMID 26577515)
- Acetylcysteine inhibits the reaction [the compound results in increased cleavage of CASP8 protein] (PMID 28918123)
- 2-(4-morpholinyl)-8-phenyl-4H-1-benzopyran-4-one inhibits the reaction [the compound inhibits the reaction [Pyruvaldehyde results in increased expression of CASP9 protein]] (PMID 26577515)
- Acetylcysteine inhibits the reaction [the compound results in increased cleavage of CASP9 protein] (PMID 28918123)
- the compound inhibits the reaction [Acrylamide results in increased expression of CASP9 mRNA] (PMID 28159594)
- the compound inhibits the reaction [Paraquat results in increased activity of CASP9 protein] (PMID 26686574)
- the compound inhibits the reaction [Pyruvaldehyde results in increased expression of CASP9 protein] (PMID 26577515)
- the compound promotes the reaction [Arsenic Trioxide results in increased activity of CASP9 protein] (PMID 23239002)
- the compound inhibits the reaction [Acrylamide results in decreased activity of CAT protein] (PMID 28159594)
- the compound inhibits the reaction [Acrylamide results in decreased expression of CAT mRNA] (PMID 28159594)
- [the compound co-treated with Tretinoin] results in increased expression of CD14 protein (PMID 11504768)
- the compound promotes the reaction [Calcitriol results in increased expression of CD14 protein] (PMID 11504768)
- the compound promotes the reaction [Arsenic Trioxide results in increased expression of CDKN1B protein] (PMID 23239002)
- the compound inhibits the reaction [Oxidopamine results in increased expression of FIS1 protein] (PMID 31705926)
- 2-(4-morpholinyl)-8-phenyl-4H-1-benzopyran-4-one inhibits the reaction [the compound results in increased expression of GCLC protein] (PMID 26577515, 26686574)
- NFE2L2 mutant form inhibits the reaction [the compound results in increased expression of GCLC protein] (PMID 26577515)
- NFE2L2 protein promotes the reaction [the compound results in increased expression of GCLC protein] (PMID 26686574)
- the compound inhibits the reaction [Oxidopamine results in decreased expression of GCLC protein] (PMID 25446857)
- 2-(4-morpholinyl)-8-phenyl-4H-1-benzopyran-4-one inhibits the reaction [the compound results in increased expression of GCLM protein] (PMID 26577515, 26686574)
- NFE2L2 mutant form inhibits the reaction [the compound results in increased expression of GCLM protein] (PMID 26577515)
- NFE2L2 protein promotes the reaction [the compound results in increased expression of GCLM protein] (PMID 26686574)
- the compound inhibits the reaction [Acrylamide results in decreased expression of GCLM mRNA] (PMID 28159594)
- the compound inhibits the reaction [Oxidopamine results in decreased expression of GCLM protein] (PMID 25446857)
- the compound inhibits the reaction [Acrylamide results in decreased expression of GPX1 mRNA] (PMID 28159594)
- 2-(4-morpholinyl)-8-phenyl-4H-1-benzopyran-4-one inhibits the reaction [the compound results in increased expression of GSR protein] (PMID 26577515, 26686574)
- NFE2L2 mutant form inhibits the reaction [the compound results in increased expression of GSR protein] (PMID 26577515)
- NFE2L2 protein promotes the reaction [the compound results in increased expression of GSR protein] (PMID 26686574)
- the compound inhibits the reaction [Oxidopamine results in decreased expression of GSR protein] (PMID 25446857)
- 2-(4-morpholinyl)-8-phenyl-4H-1-benzopyran-4-one inhibits the reaction [the compound inhibits the reaction [Oxidopamine results in decreased expression of GSTP1 protein]] (PMID 25271104)
- 2-(4-morpholinyl)-8-phenyl-4H-1-benzopyran-4-one inhibits the reaction [the compound results in increased expression of GSTP1 protein] (PMID 25271104, 26577515)
- GSTP1 mutant form inhibits the reaction [the compound inhibits the reaction [Oxidopamine results in decreased expression of GSTP1 protein]] (PMID 25271104, 25271104)
- NFE2L2 mutant form inhibits the reaction [the compound results in increased expression of GSTP1 protein] (PMID 26577515)
- the compound inhibits the reaction [Oxidopamine results in decreased expression of GSTP1 protein] (PMID 25271104)
- the compound results in increased expression of and results in increased activity of GSTP1 protein (PMID 25271104)
- 2-(4-morpholinyl)-8-phenyl-4H-1-benzopyran-4-one inhibits the reaction [the compound results in increased expression of HMOX1 protein] (PMID 26686574)
- NFE2L2 protein promotes the reaction [the compound results in increased expression of HMOX1 protein] (PMID 26686574)
- PRKN protein affects the reaction [the compound results in increased ubiquitination of IKBKG protein] (PMID 31705926)
- [the compound co-treated with Tetradecanoylphorbol Acetate] results in increased expression of ITGAM protein (PMID 11504768)
- the compound promotes the reaction [Calcitriol results in increased expression of ITGAM protein] (PMID 11504768)
- the compound promotes the reaction [Tretinoin results in increased expression of ITGAM protein] (PMID 11504768)
- the compound inhibits the reaction [Oxidopamine results in decreased expression of MFN2 protein] (PMID 31705926)
- 2-(4-morpholinyl)-8-phenyl-4H-1-benzopyran-4-one inhibits the reaction [the compound results in increased activity of NFE2L2 protein] (PMID 26577515, 26686574)
- NFE2L2 mutant form inhibits the reaction [the compound results in increased expression of SOD2 protein] (PMID 26577515)
- NFE2L2 protein promotes the reaction [the compound results in increased expression of NQO1 protein] (PMID 26686574)
- NFE2L2 protein promotes the reaction [the compound results in increased expression of SOD2 protein] (PMID 26686574)
- the compound affects the localization of and results in increased activity of NFE2L2 protein (PMID 26686574)
- the compound inhibits the reaction [Acrylamide results in decreased expression of NFE2L2 mRNA] (PMID 28159594)
- the compound inhibits the reaction [Acrylamide results in decreased expression of NFE2L2 protein] (PMID 28159594)
- 2-(4-morpholinyl)-8-phenyl-4H-1-benzopyran-4-one inhibits the reaction [the compound results in increased phosphorylation of NFKBIA protein] (PMID 25271104)
- the compound results in increased phosphorylation of and results in increased degradation of NFKBIA protein (PMID 25271104)
- 2-(4-morpholinyl)-8-phenyl-4H-1-benzopyran-4-one inhibits the reaction [the compound results in increased expression of NQO1 protein] (PMID 26686574)
- the compound inhibits the reaction [Acrylamide results in decreased expression of NQO1 mRNA] (PMID 28159594)
- OPA1 protein affects the reaction [the compound inhibits the reaction [Oxidopamine results in increased cleavage of PARP1 protein]] (PMID 31705926)
- PRKN protein affects the reaction [the compound results in increased expression of OPA1 protein] (PMID 31705926)
- the compound inhibits the reaction [Oxidopamine results in decreased expression of OPA1 protein] (PMID 31705926)
- Acetylcysteine inhibits the reaction [the compound results in increased cleavage of PARP1 protein] (PMID 28918123)
- PINK1 protein affects the reaction [the compound inhibits the reaction [Oxidopamine results in increased cleavage of PARP1 protein]] (PMID 30707903)
- the compound inhibits the reaction [Oxidopamine results in increased cleavage of PARP1 protein] (PMID 25446857, 30707903, 31705926)
- PINK1 protein affects the reaction [the compound inhibits the reaction [Oxidopamine results in decreased expression of PRKN protein]] (PMID 30707903)
- PINK1 protein affects the reaction [the compound inhibits the reaction [Oxidopamine results in decreased expression of VDAC1 protein]] (PMID 30707903)
- the compound inhibits the reaction [Oxidopamine results in decreased expression of PINK1 protein] (PMID 30707903)
- PRKN protein affects the reaction [the compound results in increased expression of RELA protein] (PMID 31705926)
- the compound inhibits the reaction [Oxidopamine results in decreased expression of PRKN protein] (PMID 30707903)
- the compound promotes the reaction [Arsenic Trioxide results in increased expression of PTEN mRNA] (PMID 23239002)
- [Tetradecanoylphorbol Acetate co-treated with the compound] results in increased expression of RARA protein (PMID 11504768)
- 2-(4-morpholinyl)-8-phenyl-4H-1-benzopyran-4-one inhibits the reaction [the compound affects the localization of RELA protein] (PMID 25271104)
- the compound results in increased expression of and results in increased activity of RELA protein (PMID 31705926)
- Calcitriol promotes the reaction [the compound results in increased expression of RXRA protein] (PMID 11504768)
- Tretinoin promotes the reaction [the compound results in increased expression of RXRA protein] (PMID 11504768)
- the compound inhibits the reaction [[Oxygen deficiency co-treated with Oxygen] results in increased expression of SHC1 protein] (PMID 24557422)
- SIRT1 mutant form inhibits the reaction [the compound results in decreased expression of SHC1 protein] (PMID 24557422)
- Niacinamide inhibits the reaction [the compound inhibits the reaction [[Oxygen deficiency co-treated with Oxygen] results in decreased expression of SIRT1 protein]] (PMID 24557422)
- the compound inhibits the reaction [[Oxygen deficiency co-treated with Oxygen] results in decreased expression of SIRT1 protein] (PMID 24557422)
- the compound inhibits the reaction [Acrylamide results in decreased expression of SOD1 mRNA] (PMID 28159594)
- the compound inhibits the reaction [Oxidopamine results in decreased expression of SOD1 protein] (PMID 25446857)
- 2-(4-morpholinyl)-8-phenyl-4H-1-benzopyran-4-one inhibits the reaction [the compound results in increased expression of SOD2 protein] (PMID 26577515, 26686574)
- the compound inhibits the reaction [[Oxygen deficiency co-treated with Oxygen] results in decreased expression of SOD2 protein] (PMID 24557422)
- the compound inhibits the reaction [Oxidopamine results in decreased expression of and results in decreased ubiquitination of VDAC1 protein] (PMID 30707903)
- Calcitriol promotes the reaction [the compound results in increased expression of VDR protein] (PMID 11504768)
- Tetradecanoylphorbol Acetate promotes the reaction [the compound results in increased expression of VDR protein] (PMID 11504768)
- Tretinoin promotes the reaction [the compound results in increased expression of VDR protein] (PMID 11504768)

Effects on cell and tissue processes:
- 2-(4-morpholinyl)-8-phenyl-4H-1-benzopyran-4-one inhibits the reaction [the compound results in increased activation of protein kinase B activity], in Neural Stem Cells, Cell Line, Tumor (PMID 26686574)
- the compound results in increased activation of protein kinase B activity, in Neural Stem Cells, Cell Line, Tumor (PMID 26686574)
- 2-(4-morpholinyl)-8-phenyl-4H-1-benzopyran-4-one inhibits the reaction [the compound inhibits the reaction [Pyruvaldehyde results in increased apoptotic DNA fragmentation]], in Bone Marrow, Cell Line, Tumor (PMID 26577515)
- the compound inhibits the reaction [Pyruvaldehyde results in increased apoptotic DNA fragmentation], in Bone Marrow, Cell Line, Tumor (PMID 26577515)
- Niacinamide inhibits the reaction [the compound inhibits the reaction [[Oxygen deficiency co-treated with Oxygen] results in increased apoptotic process]], in Hep G2 Cells (PMID 24557422)
- the compound inhibits the reaction [[Oxygen deficiency co-treated with Oxygen] results in increased apoptotic process], in Hep G2 Cells (PMID 24557422)
- the compound results in increased apoptotic process, in Hep G2 Cells (PMID 28918123)

Compound: salvin (MeSH C018381)
